Type: protein
Organism: Homo sapiens

Targets:
[this protein] up-regulates ATG12 by binding. PMID 18704115
[this protein] up-regulates ATG12/5/16L1 (complex) by binding. PMID 18704115

Regulator: ATG10
Identifier: Q9H0Y0
Protein name: Ubiquitin-like-conjugating enzyme ATG10